1-(3-chlorophenyl)piperazine
Mus musculus, Comparative Toxicogenomics Database, MeSH C015068

1-(3-chlorophenyl)piperazine results in increased expression of protein:
- Fos (PMID 28186389)

Interactions in context:
- 8-(5-(5-amino-2,4-dimethoxyphenyl)-5-oxopentyl)-1,3,8-triazaspiro(4.5)decane-2,4-dione inhibits the reaction [1-(3-chlorophenyl)piperazine results in increased expression of FOS protein] (PMID 28186389)
- [1-(3-chlorophenyl)piperazine binds to and results in increased activity of HTR2C protein] which results in increased susceptibility to Cocaine (PMID 10541732)
- 1-(3-chlorophenyl)piperazine inhibits the reaction [Corticosterone results in decreased expression of LEP protein] (PMID 28186389)
- 8-(5-(5-amino-2,4-dimethoxyphenyl)-5-oxopentyl)-1,3,8-triazaspiro(4.5)decane-2,4-dione inhibits the reaction [1-(3-chlorophenyl)piperazine inhibits the reaction [Corticosterone results in decreased expression of LEP protein]] (PMID 28186389)
- SLC6A4 protein affects the susceptibility to 1-(3-chlorophenyl)piperazine (PMID 25522398)

Effects on cell and tissue processes:
- 1-(3-chlorophenyl)piperazine affects regulation of feeding behavior (PMID 28186389)
- 1-(3-chlorophenyl)piperazine inhibits the reaction [Corticosterone affects regulation of feeding behavior] (PMID 28186389)
- 8-(5-(5-amino-2,4-dimethoxyphenyl)-5-oxopentyl)-1,3,8-triazaspiro(4.5)decane-2,4-dione inhibits the reaction [1-(3-chlorophenyl)piperazine inhibits the reaction [Corticosterone affects regulation of feeding behavior]] (PMID 28186389)
